MNXR204766: reaction in the MetaNetX namespace

Reaction: FADH2 (MNXM1105762) + (S)-3-Hydroxyhexadecanoyl-CoA (MNXM1364271) = hexadecanoyl-CoA (MNXM1106160) + FAD (MNXM1364149) + 2 H(+) (MNXM1) + H2O (WATER)
Mass and charge balanced.
Compounds:
- FADH2 (MNXM1105762; chebi:58307), C27H33N9O15P2, charge -2, SMILES CC1=CC2=C(C=C1C)N(C[C@H](O)[C@H](O)[C@H](O)COP(=O)([O-])OP(=O)([O-])OC[C@H]1O[C@@H](N3C=NC4=C3N=CN=C4N)[C@H](O)[C@@H]1O)C1=C(N2)C(=O)NC(=O)N1
- (S)-3-Hydroxyhexadecanoyl-CoA (MNXM1364271; hmdb:HMDB0003932), C37H66N7O18P3S, charge 0, SMILES CCCCCCCCCCCCC[C@H](O)CC(=O)SCCNC(=O)CCNC(=O)C(O)C(C)(C)COP(=O)(O)OP(=O)(O)OC[C@H]1O[C@@H](N2C=NC3=C2N=CN=C3N)[C@H](O)[C@@H]1OP(=O)(O)O
- hexadecanoyl-CoA (MNXM1106160; chebi:57379), C37H62N7O17P3S, charge -4, SMILES CCCCCCCCCCCCCCCC(=O)SCCNC(=O)CCNC(=O)[C@H](O)C(C)(C)COP(=O)([O-])OP(=O)([O-])OC[C@H]1O[C@@H](N2C=NC3=C2N=CN=C3N)[C@H](O)[C@@H]1OP(=O)([O-])[O-]
- FAD (MNXM1364149; chebi:57692), C27H33N9O15P2, charge 0, SMILES CC1=CC2=C(C=C1C)N(C[C@H](O)[C@H](O)[C@H](O)COP(=O)(O)OP(=O)(O)OC[C@H]1O[C@@H](N3C=NC4=C3N=CN=C4N)[C@H](O)[C@@H]1O)C1=NC(=O)NC(=O)C1=N2
- H(+) (MNXM1; mnx:PROTON), H, charge 1, SMILES [H+]
- H2O (WATER; mnx:WATER), H2O, charge 0, SMILES [H]O[H]

The same reaction in each source database:
- VMH FAOXC16C16OHm: Water + Flavin adenine dinucleotide oxidized + Palmitoyl-CoA (n-C16:0CoA) => Flavin adenine dinucleotide reduced + 3-hydroxyhexadecanoylcoa
